Glycan: (Gal)3 (GlcNAc)5 (LFuc)1 (Man)3
KEGG glycan G03970

Properties:
- Mass: 2153
- Composition: (Gal)3 (GlcNAc)5 (LFuc)1 (Man)3

Cross-references:
- CCSD
- GlyTouCan: G99502WP
- JCGGDB: JCGG-STR010599
